Pathway figure: Biosynthetic pathway for neurosteroids in the quail brain
Paper: Neurosteroid Biosynthesis and Function in the Brain of Domestic Birds. Kazuyoshi Tsutsui. Front Endocrinol (Lausanne). 2011;2:37. PMC3355851, Figure 8
Candidate Homo sapiens genes, from OCR of the figure and alias matching: CYP11A1, CYP19A1

Caption: Biosynthetic pathway for neurosteroids in the quail brain. The arrows indicate biosynthetic pathways of neurosteroids identified in the quail brain. See the text for details.
